L-leucine biosynthesis in Marinomonas sp. (strain MWYL1)

Class: Amino-acid biosynthesis

Sub-pathway: L-leucine from 3-methyl-2-oxobutanoate
Step 1 of 4: 2-isopropylmalate synthase, gene leuA (Mmwyl1_0400), UniProt A6VSA9, EC 2.3.3.13
  3-methyl-2-oxobutanoate + acetyl-CoA + H2O = (2S)-2-isopropylmalate + CoA + H(+) [RHEA:21524]
  Cofactors: Mg(2+)
  Location: Cytoplasm
  Evidence for the pathway: by sequence model
Step 2 of 4: 3-isopropylmalate dehydratase large subunit, gene leuC (Mmwyl1_2091), UniProt A6VX34, EC 4.2.1.33
  (2R,3S)-3-isopropylmalate = (2S)-2-isopropylmalate [RHEA:32287]
  Cofactors: [4Fe-4S] cluster
  Function: Catalyzes the isomerization between 2-isopropylmalate and 3-isopropylmalate, via the formation of 2-isopropylmaleate.
  Evidence for the pathway: by sequence model
Step 2 of 4: 3-isopropylmalate dehydratase small subunit, gene leuD (Mmwyl1_2092), UniProt A6VX35, EC 4.2.1.33
  (2R,3S)-3-isopropylmalate = (2S)-2-isopropylmalate [RHEA:32287]
  Function: Catalyzes the isomerization between 2-isopropylmalate and 3-isopropylmalate, via the formation of 2-isopropylmaleate.
  Evidence for the pathway: by sequence model
